# Conatumumab (USAN/INN)
KEGG drug D09329

[Properties]
  Formula: C6466H10006N1730O2024S40
  Exact mass: 145554.2053
  Mol weight: 145643.68
  Type: Peptide Monoclonal antibody
  Sequence: (Heavy chain) QVQLQESGPG LVKPSQTLSL TCTVSGGSIS SGDYFWSWIR QLPGKGLEWI GHIHNSGTTY YNPSLKSRVT ISVDTSKKQF SLRLSSVTAA DTAVYYCARD RGGDYYYGMD VWGQGTTVTV SSASTKGPSV FPLAPSSKST SGGTAALGCL VDKYFPEPVT VSWNSGALTS GVHTFPAVLQ SSGLYSLSSV VTVPSSSLGT QTYICNVNHK PSNTKVDKRV EPKSCDKTHT CPPCPAPELL GGPSVFLFPP KPKDTLMISR TPEVTCVVVD VSHEDPEVKF NWYVDGVEVH NAKTKPREEQ YNSTYRVVSVLTVLHQDWLN GKEYKCKVSN KALPAPIEKT ISKAKGQPRE PQVYTLPPSR EEMTKNQVSL TCLVKGFYPS DIAVEWESNG QPENNYKTTP PVLDSDGSFF LYSKLTVDLS RWQQGNVFSC SVMHEALHNH YTQKSLSLSP GK (Light chain) EIVLTQSPGT LSLSPGERAT LSCRASQGIS RSYLAWYQQK PGQAPSLLIY GASSRATGIP DRFSGSGSGT DFTLTISRLE PEDFAVYYCQ QFGSSPWTFG QGTKVEIKRT VAAPSVFIFP PSDEQLKSGT ASVVCLLNNF YPREAKVQWK VDNALQSGNS QESVTEQDSK DSTYLSSTL TLSKADYEKH KVYACEVTHQ GLSSPVTKSF NRGEC (Disulfide bridge: H22-H97, H49-H205, H266-H326, H372-H430, H231-H'231, H234-H'234, L23-L89, L135-L195, H225-L215, H'225-L'215; Glycosylation site: H302)

[Efficacy]
  Antineoplastic, TRAIL receptor 2 agonist

[Targets]
  TNFRSF10B (TRAILR2, CD262)

[Classification]
  Target-based classification of drugs > Cytokines and receptors > Cytokine receptors > Tumor necrosis factor receptors > TNFRSF10B (TRAILR2, CD262)

[Cross-references]
  CAS: 896731-82-1
  PubChem: 96026009
